vernolate biosynthesis II (MetaCyc pathway; reactions matched in BKMS-react)

1. 1-palmitoyl-2-linoleoyl-phosphatidylcholine + reduced [NADPH-hemoprotein reductase] + dioxygen = 1-palmitoyl-2-vernoloyl-phosphatidylcholine + oxidized [NADPH-hemoprotein reductase] + H2O
   enzyme:  (EC 1.14.14.M33)
   note: natural substrates, generic, protein
   ids: MetaCyc RXN-11671
Gene names in square brackets are Swiss-Prot proteins with that EC number.